# diphosphate:purine nucleoside phosphotransferase
KEGG reaction R03699

Equation:
Diphosphate + N-D-Ribosylpurine <=> Orthophosphate + Purine mononucleotide

Compounds:
- Orthophosphate (C00009, H3PO4)
- Diphosphate (C00013, H4P2O7)
- Purine mononucleotide (C05325, C10H13N4O7P)
- N-D-Ribosylpurine (C15586, C10H12N4O4)

Substrate-product pairs:
- Purine mononucleotide / N-D-Ribosylpurine (RC00017)

Enzymes:
- diphosphate-purine nucleoside kinase (EC 2.7.1.143)
